Phosphatidylethanolamines
Sus scrofa, Comparative Toxicogenomics Database, MeSH D010714

Effects on cell and tissue processes:
- [deoxynivalenol affects regulation of cellular metabolic process] which results in decreased abundance of Phosphatidylethanolamines, in Intestinal Mucosa, Cell Line (PMID 35307453)
- [deoxynivalenol affects regulation of metabolic process] which results in increased abundance of Phosphatidylethanolamines, in Serum (PMID 35307453)
